Resistance to vemurafenib
Ipilimumab, Vemurafenib, Dabrafenib, and Trametinib: Synergistic Competitors in the Clinical Management of BRAF Mutant Malignant Melanoma. Jason J. Luke, et al. Oncologist. 2013 Jun;18(6):717-725. PMC4063399, F2

Resistance to vemurafenib. (A): Resistance to targeted oncogene inhibition can occur through oncogene reactivation or activation of a bypass pathway. (B): Clinical resistance to vemurafenib. Seven mechanisms, most of which reactivate MAPK signaling, have been described.

Candidate Homo sapiens genes, from OCR of the figure and alias matching: PDGFRB, BRAF, HGF
